Isonicotinic acid (cpd04623) in ModelSEED biochemistry

formula C6H4NO2, charge -1, mass 122.0; SMILES O=C([O-])c1ccncc1; InChIKey TWBYWOBDOCUKOW-UHFFFAOYSA-M

Synonyms: 4-picolinate; 4-pyridinecarboxylate; 4-pyridylcarboxylate; gamma-picolinate; isonicotinate; pyridine-4-carboxylate

KEGG C07446; MetaCyc CPD-13335

Formed in:
- H2O + N-Acetylisoniazid <=> H+ + Isonicotinic acid + Acetylhydrazine (rxn11777, EC 3.5.1.-)
Consumed in:
- H+ + Hydrazine + Isonicotinic acid => H2O + Isoniazid (rxn11779)
- Glycine + Isonicotinic acid <=> H2O + Isonicotinylglycine (rxn11780)